Automatic matches of the figure's words to Homo sapiens gene names (unchecked): GHRL, GHSR, UTS2, UTS2R, CALCR, KISS1, AVP, PTAFR, CRH, MLN, MLNR, GIP, GIPR, PRLH, PRLHR, TRH, TRHR, PMCH, FSHR, GHRHR, LHB, APLNR, APELA, TSHR, LPA, PTH, GRPR, SCTR, LTB4R, C3, QRFP, C5, NR3C1, VGF, PTGIR, GHR, OXTR, LEPR, TACR2, SPX, TACR3

Caption: Mapping of neuroactive ligand–receptor interaction targets of the hsa04080 signaling pathway in cytokine–cytokine receptor interactions
Paper: Exploring the mechanism of action of Phyllanthus emblica in the treatment of epilepsy based on network pharmacology and molecular docking. Longfei Xiao, et al. Medicine (Baltimore). 2025 Feb 14;104(7). PMC11835119, F7
Pathway figure: Exploring the mechanism of action of Phyllanthus emblica in the treatment of epilepsy based on network pharmacology and molecular docking
